lanosta-8,24-dien-3beta-yl (9Z)-octadec-9-enoate (cpd35025) in ModelSEED biochemistry

formula C48H82O2, charge 0, mass 691.175; SMILES CCCCCCCC/C=C\CCCCCCCC(=O)O[C@H]1CC[C@]2(C)C3=C(CC[C@H]2C1(C)C)[C@]1(C)CC[C@H]([C@H](C)CCC=C(C)C)[C@@]1(C)CC3; InChIKey DKYFEOWQCCNWLB-GYZZQDEESA-N

Synonyms: lanosteryl oleate

MetaCyc CPD-16016

Formed in:
- Lanosterol + cis-octadec-9-enoyl-coa <=> CoA + lanosta-8,24-dien-3beta-yl (9Z)-octadec-9-enoate (rxn48153)
Consumed in:
- H2O + lanosta-8,24-dien-3beta-yl (9Z)-octadec-9-enoate => H+ + Oleate + Lanosterol (rxn42974, EC 3.1.1.13)